NADP-dependent malic enzyme (maeB, b2463, UniProt P76558); also called NADP-ME

Organism: Escherichia coli K-12 MG1655
EC: 1.1.1.40
General function: Involved in oxidoreductase activity
Specific function: (S)-malate + NADP(+) = pyruvate + CO(2) + NADPH

Reactions:
L-Malic acid + NADP => Carbon dioxide + NADPH + Pyruvic acid

Metabolites:
Carbon dioxide; Hydrogen ion; L-Malic acid; NADP; NADPH; Pyruvic acid

Gene Ontology:
Function: acyltransferase activity; binding; catalytic activity; cation binding; ion binding; metal ion binding; NAD or NADH binding; nucleotide binding; oxidoreductase activity; oxidoreductase activity, acting on CH-OH group of donors; oxidoreductase activity, acting on the CH-OH group of donors, NAD or NADP as acceptor; transferase activity; transferase activity, transferring acyl groups; transferase activity, transferring acyl groups other than amino-acyl groups
Process: metabolic process; oxidation reduction

References:
PMID 9278503, PMID 16738553, PMID 9205837, PMID 18723842